MNXR152976: reaction in the MetaNetX namespace

Reaction: 2-oxoadipate (MNXM263) + NADP(+) (MNXM5) + NH4(+) (MNXM729302) = (2E,4Z)-2-aminomuconic acid (MNXM726804) + NADPH (MNXM738702) + H2O (WATER)
Mass and charge balanced.
Compounds:
- 2-oxoadipate (MNXM263; chebi:57499), C6H6O5, charge -2, SMILES O=C([O-])CCCC(=O)C(=O)[O-]
- NADP(+) (MNXM5; chebi:58349), C21H25N7O17P3, charge -3, SMILES NC(=O)C1=CC=C[N+]([C@@H]2O[C@H](COP(=O)([O-])OP(=O)([O-])OC[C@H]3O[C@@H](N4C=NC5=C4N=CN=C5N)[C@H](OP(=O)([O-])[O-])[C@@H]3O)[C@@H](O)[C@H]2O)=C1
- NH4(+) (MNXM729302; chebi:28938), H4N, charge 1, SMILES [H][N+]([H])([H])[H]
- (2E,4Z)-2-aminomuconic acid (MNXM726804; chebi:189698), C6H7NO4, charge 0, SMILES N/C(=C/C=C\C(=O)O)C(=O)O
- NADPH (MNXM738702; chebi:57783), C21H26N7O17P3, charge -4, SMILES NC(=O)C1=CN([C@@H]2O[C@H](COP(=O)([O-])OP(=O)([O-])OC[C@H]3O[C@@H](N4C=NC5=C4N=CN=C5N)[C@H](OP(=O)([O-])[O-])[C@@H]3O)[C@@H](O)[C@H]2O)C=CC1
- H2O (WATER; mnx:WATER), H2O, charge 0, SMILES [H]O[H]
EC numbers: 1.5.1.-

The same reaction in each source database:
- KEGG R01938: 2-Oxoadipate + Ammonia + NADP+ <=> 2-Aminomuconate + NADPH + H+ + H2O
